Pathway figure: Phosphoinositide 3-kinase (PI3K) signalling and cancer
Paper: Phosphoinositide 3-kinase signalling in breast cancer: how big a role might it play?. Michael John Fry. Breast Cancer Res. 2001;3(5):304-312. PMC138693, F2
Possible Homo sapiens genes, matched automatically to the figure's text: PTEN, PDK1, BRCA1, ATM

Caption: Phosphoinositide 3-kinase (PI3K) signalling and cancer. Schematic signalling pathway indicating the interactions that occur between known breast cancer oncogenes (ErbB2, Src) and tumour suppressors (PTEN, BRCA1) with components of the PI3K signalling cassette. Direct physical interactions are shown with solid arrows. Processes involving several steps are indicated with a dashed arrow; +, an activation step. Blunt arrows indicate inhibitory effects. Akt, Protein kinase B; ATM, ataxia telangiectasia mutated; ER, oestrogen receptor; 3-Ptase and 5-Ptase, phosphoinositide 3-phosphatase and phosphoinositide 5-phosphatase activities; PTEN, phosphatase and tensin homolog deleted on chromosome 10; TOR, target of rapamycin.
